# C1b-C1c:*-O1a:C1b+C2y-C1b+C2y
KEGG reaction class RC02405 (atom-type changes at the reaction centre, the different atoms and the matched atoms)

Substrate-product pairs
  Shikonin / Deoxyshikonin

Reactions
  Deoxyshikonin <=> Shikonin (R09044)

Pathways
  Ubiquinone and other terpenoid-quinone biosynthesis (rn00130)
  Biosynthesis of secondary metabolites (rn01110)
